# CYC8 regulon (part 1 of 2)

Organism: Saccharomyces cerevisiae S288c
Source: YEASTRACT+
Targets: 4508 genes: 262 with DNA binding evidence, 4473 with expression evidence, 227 with both
Sign: positive means that the factor raises the gene's expression

ChIP-exo (direct evidence; Rossi 2021, PMID 33692541). Strain BY4741. Condition: YPD medium, 25.C. Genes bound (262):
YAL064W, TEF2, ICS2, AMN1, COS111, PRP5, YBR259W, SRD1, SOR2, HXT15, SSB1, PRR2, SIT4, GPD1, GAL3, SNQ2, RPL4B, ENA5, ENA2, ENA1, NRG1, SNF11, RAD55, SED1, YAP6,
SWM1, GIC2, PDR15, APT2, SSN2, YHP1, PPN1, GNP1, SMT3, AGE1, API2, SNA2, FIT1, STL1, PRB1, GLY1, IES6, UTR2, ANP1, UTR5, HYP2, GCN4, YEL008W, MIT1, TIR1,
ZRG8, YER034W, ARB1, PHM8, SPO73, HIS1, FCY2, RPS8B, SWI4, LSM5, YER158C, AGP3, ZNF1, GAT1, MDJ1, YFL015C, HSP12, PUS2, PYC1, PMA1, BRP1, YGR035C, CAX4, FMP48, ERG25,
YGR067C, ART5, CLB1, HIP1, TDH3, YGR210C, ZPR1, YAP1802, MPC3, SCW4, YHL041W, WSC4, DUR3, RPS20, ERC1, YHK8, FSH1, HXT4, HXT1, SPL2, ARO9, ENO2, CTR2, PHO12, IMA3,
CSS1, POG1, RPI1, RHO3, PRM5, SGA1, GAT4, FLO11, HXT9, IMA5, ELO1, HSP150, URA2, NCA3, PRM10, IME2, SET4, PAM16, YJL027C, MHO1, TDH2, RSF2, YJR128W, RPS4A, YJR146W,
HMS2, HXT16, SOR1, MNN4, PTK1, YKL097C, CWP2, CWP1, FBA1, MMO1, PHD1, YKR041W, UTH1, PTR2, ESL2, PCK1, FLO10, TPO1, ISA1, PUF3, YEH1, CCW12, HOG1, SLS1, RRN5,
TUB4, TOP3, THI7, PDR8, BOP2, RSO55, CTS1, YLR287C, ECM38, EXG1, ACO1, FKS1, ILV5, BER1, INA1, PHO84, YML122C, IMD4, SPC2, PLB2, YMR007W, HXT2, SEC59, BUD22, SOK2,
AAC1, NAT4, MOT3, YMR082C, YMR103C, GID8, NDE1, YMR265C, RSN1, FKS3, DIA1, YMR316C-A, YNL146W, MFA2, LEU4, RPL9B, SUN4, SIS1, LST8, HXT17, MAN2, HXT11, HPF1, TRM13, ZEO1,
ADH1, YOL085C, PHM7, MAM3, TIR2, CIN5, YOR029W, HMS1, RAS1, RGS2, ATG40, PDR5, PNS1, ENV9, SRL1, TYE7, PUT4, FRE3, DIP5, GUP2, POC4, CAR1, MOT1, RPS9A, PDR12,
SKS1, RMI1, SUT2, YPR015C, YPR064W, ROX1, TEF1, NCE102, CDC19, SSA1, EFB1, YAT1, PHO11, RPS8A, YBL044W, ECM13, PRE7, YBL029C-A, RPL4A, YBR032W, EDS1, LYS20, YDR524C-B, YER188C-A, YGR035W-A,
YHR212W-A, YIR018C-A, YLR285C-A, MIN3, CMC4, AMK1, YOR032W-A, YOR161C-C, COA2, YHR214C-E, YLR412C-A, YDR524W-C

Northern blot - wt vs TF mutant (indirect evidence; Abramova 2001, PMID 11238402). Strain FY23. Condition: Exponential-phase cells grown in YPD medium under aerobic conditions. Genes negatively regulated (6):
PAU24, TIR1, DAN1, PAU23, TIR4, TIR2

Northern blot - wt vs TF mutant (indirect evidence; Rep 2001, PMID 11401713). Strain W303-1A. Condition: Osmotic shock; 0.7 M NaCl added to cells grown in YPD medium to mid-exponential phase. Genes negatively regulated (1):
GRE2

lacZ - wt vs TF mutant (indirect evidence; Zaragoza 2001, PMID 11563983). Strain W303-1A. Condition: Glucose repression; cells expressing CYC1-URS1-lacZ (upsteam repression sequence 1 of FBP1) grown in YNB with glucose. Genes negatively regulated (1):
FBP1

RT-PCR - wt vs TF mutant (indirect evidence; Tanaka 2015, PMID 26546823). Strain S288c. Condition: YPD. Genes positively regulated (8):
BAP3, GNP1, MUP1, LYP1, TAT2, DIP5, BAP2, TAT1

RT-PCR - wt vs. TF mutant (indirect evidence; Sunwoo 2021, PMID 33043399). Strain CEN:PK2. Condition: Ethanol fermentation of K. alvarezii hydrolysate (after glucose depletion). Genes negatively regulated (3):
GAL3, GAL80, GAL4

RNA-seq analysis - WT vs TF Under-expression (indirect evidence; PMID 38529898). Strain HHY221. Condition: Grown at 30 °C in Yeast Extract-Peptone-Dextrose (YPD) medium with the addition of mannose (final concentration = 0.25M) for 4 h, in non-flocculating condition to Log Phase. Transcription factor gene underexpression. Genes negatively regulated (1840):
PAU8, SEO1, YAL065C, YAL064W-B, TDA8, YAL064W, FLO9, NHP6B, PHO3, PHO5, VID24, IML3, YSA1, RAD16, TKL2, TPS1, AGP2, YBR137W, ATG42, ADH5, RTC2, ARA1, ICS2, SSE2, UMP1,
EHT1, SMP1, YPC1, YBR184W, PCH2, PGI1, YBR197C, COS111, FTH1, DUR12, SDS24, PYC2, PDB1, PCS60, OM14, ARC40, AAG1, THI2, VVS1, SAF1, YBR284W, APE3, YBR287W, CTP1, YBR292C,
VBA2, SUL1, PCA1, PHO89, MAL33, MAL31, MAL32, PAU24, COS2, GEX1, VBA3, FYV5, MIC10, PEX34, KTA1, SPS22, POF1, MGR1, PDI1, YCL042W, GLK1, ATG22, GRX1, MXR2, FUS1,
HBN1, FRM2, YCL021W-A, ILV6, LDB16, YCL001W-B, ADY2, PGK1, CWH43, SRD1, PET18, MAK31, HSP30, PMP1, YCR025C, RPS14A, RBK1, MATALPHA2, PER1, ARE1, YCR050C, YIH1, TAH1, TVS1, ATG15,
CPR4, SSK22, SOL2, AHC2, TRX3, FIG2, HMRA2, GIT1, YCR099C, EMA35, YCR101C, YCR102C, PAU3, ADH7, COS7, MPH2, SOR2, HXT15, THI13, AAD4, YDL242W, YDL241W, AIM6, OST4, WHI4,
HBT1, FMP45, CDC13, YDL218W, PRR2, SHR3, RTN2, SEC31, YDL186W, VMA1, INH1, UGA3, UGX2, SFA1, LDB17, RGT2, ARF2, STF1, RPP1B, VCX1, HNT1, YDL124W, SNA4, HEM25, TMA17,
PMT5, RAM1, NUR1, NDE2, RPP1A, THI3, MRK1, MDH3, YET3, COX9, RPS29B, MCH1, SLC1, KNH1, STP4, NPC2, PRM7, BSC1, PUS9, RTK1, DIA3, GPD1, GPM2, OSH2, TSC13,
NTH1, MAF1, TRP1, GAL3, YDR010C, SNQ2, RPL4B, PST2, YDR034C-A, ENA5, ENA2, ENA1, YDR042C, NRG1, HEM13, TPI1, PST1, UBC5, AIM7, RPS13, FMP16, TPS2, RAD55, SED1, SHU2,
TVP23, AFR1, SSS1, VTC5, GIS1, TVP15, TMN2, ALT2, YDR124W, ECM18, MKC7, KGD2, CPR1, RPA14, YDR157W, HSP42, SDH4, SND1, YDR209C, UPC2, AHA1, YDR215C, ADR1, SPR28, CRF1,
COX20, HEM1, RTN1, FMN1, TRS23, VHS1, YDR248C, YDR249C, CTA1, HSP78, YAP6, SWM1, EXG2, YDR262W, AKR1, PMP3, MTH1, DPP1, INM2, SSD1, SUR2, ATP5, GPI11, CPR5, GIC2,
IPK1, YFT2, HXT7, HXT6, HXT3, YPS7, TRP4, CNL1, SEM1, MOR1, YPR1, PHO92, LSM6, SDH6, RPP2B, ATO3, EFT2, CIN10, IAT4, URH1, DIT2, DIT1, RPB7, PDR15, SIZ1,
STE14, DFM1, HKR1, PPM1, PPZ2, GPI19, THI74, APT2, SSN2, TSA2, PFA5, MFA1, JIP4, YDR476C, KRE2, SLD5, IZH1, ITR1, PLM2, LPP1, SPG3, PSP1, GNP1, GRX2, EMI2,
GRH1, EUG1, FPR2, SPS2, SNA2, HLR1, APA2, HSP31, FIT1, STL1, PAD1, IRC4, YDR541C, PAU10, YEL073C, DSF1, HXT13, YEL068C, YEL067C, HPA3, SIT1, AVT2, PRB1, SOM1, HHY1,
PCM1, SDD1, HAT2, AFG1, PAU2, FRD1, GLY1, YEF1, UTR2, CYC7, UTR4, UTR5, YEL028W, VMA3, PXP1, PMP2, UBC8, GLC3, GCN4, YEL008W, MIT1, YEA6, YEA4, WBP1, IRC22,
MNN1, FMP52, NTF2, YER010C, TIR1, HEM14, BUD25, SPC25, ISC1, SBH2, GPA2, MIG3, CHZ1, ZRG8, EDC2, PHM8, KRE29, HVG1, YER039C-A, ERG28, MEI4, ACA1, SPO73, ISD11, HOM3,
PIC2, HMF1, FCY21, FCY22, GPP2, RRT13, RGI1, RNR1, YOS1, YER076C, YER084W, LDM1, ILV1, SBH1, DOT6, RAD51, SHC1, UBP9, SSA4, RTT105, AVT6, YER121W, YER138W-A, MAG1, FTR1,
SPI1, YER158C, GCG1, TMT1, BMH1, PDA1, DMC1, PUG1, YER187W, YER188W, COS4, DDI3, SNO3, SNZ3, THI5, AGP3, AQY3, DAK2, ZNF1, YFL051C, SEC53, OTU1, ACT1, HAC1, AGX1,
STE2, BST1, GAT1, PAU5, YFL019C, YFL015C, HSP12, YFL012W, HXT10, VTC2, CMK1, GSY1, IGD1, YFR018C, CSS2, ROG3, ULI1, YFR035C, CDC26, KEG1, DUG1, MRX20, BNA6, KGD4, RET2,
HXK1, YFR054C, PAU11, YPS5, YGL258W-A, VEL1, ADH4, ZRT1, HXK2, RMR1, ZIP2, PDE1, EMC4, YGL230C, SAP4, OST5, BOL2, POX1, YGL204C, EMP24, DSD1, YGL193C, IME4, COX4, TPN1,
STR3, TOS3, MPT5, HUR1, RAD54, SUT1, YIP5, RCK1, AMS1, LYS5, RRT6, GPI10, RPL1B, SOH1, SCS3, MET13, GPG1, VPS73, TOS8, MST27, ALG13, RIM8, YGL039W, PNC1, HOP2,
AGA2, TRP5, ERG4, MPO1, BRP1, PMC1, ERP6, STF2, NMA2, MSB2, UGA1, MTL1, YGR026W, POP6, GSC2, YGR035C, CAX4, ACB1, YGR039W, MTE1, NQM1, YGR045C, FMP48, MCO32, PEF1,
SPR3, ERG25, SPT4, VHT1, GID10, YGR067C, ART5, ROM1, PIL1, PDC6, CTT1, RRP46, TPC1, ASK10, PCP1, VOA1, CLB6, MEP1, YGR122W, FHN1, PEX4, TPO2, CBF2, VPS62, BTN2,
SKN1, THI4, ECL1, YGR153W, RTS3, PEX35, ERG1, ATF2, RNR4, QCR9, CRH1, HIP1, TDH3, YGR201C, YCH1, TDA10, TRX2, SLI1, RTA1, GPI1, DIE2, BNS1, NAS6, SPG1, KEL2,
PEX21, PFK1, MPC3, LSC2, SOL4, MGA1, ENO1, GND2, SAY1, SCW4, YOR1, BGL2, ERV29, BIO2, IMA1, MAL13, MAL11, MAL12, PAU12, COS6, COS8, ARN2, PAU13, ECM34, YHL042W,
YHL041W, ARN1, EFM1, YHL037C, VMR1, GUT1, GOS1, WSC4, YHL026C, RIM4, SPO11, AIM17, YHL017W, DUR3, YHL008C, SHU1, QCR10, ERG11, TDA3, SPO13, YSC84, RPS27B, ECM12, YHR022C, THR1,
RRM3, ERC1, YHR033W, PIH1, SRB2, NCP1, DOG2, DOG1, FSH1, SMF2, YHR054C, CPR2, GIC1, PCL5, PPE1, SAE3, LAM4, RTC3, HXT4, AHT1, HXT1, HXT5, PAL2, GRE3, TRR2,
YHR112C, DMA1, NDT80, SPL2, YHR138C, SPS100, YHR139C-A, YHR140W, CHS7, MTC6, REC104, PEX18, CTR2, FMO1, ROF1, OYE2, YHR180W, SVP26, RGD3, GPI16, AIM46, SCH9, CRG1, YHR210C, FLO5,
YHR213W, YHR214W, PHO12, PAU14, VTH1, IMA3, CSS1, SOA1, SUC2, POT1, GUT2, RRD1, RPL40A, AXL2, REV7, OM45, AYR1, SIM1, POG1, QDR2, QDR1, RPI1, PRM5, HIS5, POR2,
SDP1, HOS4, YIL108W, PFK26, XBP1, SGA1, ICE2, AVT7, AIM19, SPO22, HOP1, YIL067C, RNR3, FIS1, ARC15, YIL060W, YIL059C, RGI2, VHR1, YIL055C, YIL054W, GPP1, SYG1, PRM2, CAP2,
BCY1, EMA17, YKE4, HIS6, RPL2B, YIL014C-A, PDR11, YIL012W, TIR3, EST3, YIA6, SGN1, MSL1, GAT4, VLD1, RPR2, YIR016W, MET28, YAP5, FLO11, SEC11, DAL1, DAL4, LYS1, NRE1,
HYR1, GTT1, YPS6, PAU15, YIR042C, VTH2, IMA4, HXT9, YJL218W, REE1, IMA5, HXT8, YJL213W, OPT1, NCE101, MBB1, PHO90, ELO1, ATG36, RBH1, CPS1, TOH1, ASG7, TPK1, YJL163C,
FMP33, HSP150, CIS3, INO1, SNA3, ROQ1, TIM17, IRC9, GLG2, LCB3, MRS3, YJL132W, RPE1, YJL118W, NCA3, PRM10, YJL107C, IME2, SET4, GSM1, YJL028W, YJL027C, RNR2, TPH3, OST1,
PRE3, MHO1, TDH2, YJR015W, TES1, VPS55, ANB1, APS2, MNN14, LIA1, OPI3, MOG1, MIR1, BNA2, EAF6, TMH11, IME1, SFC1, YJR096W, YUH1, URA8, ECM27, LIH1, YJR115W, TDA4,
STE24, JHD2, ATP2, RSF2, YJR128W, MNS1, HOM6, YJR146W, DAN1, DAN4, PGU1, YJR154W, AAD10, THI11, HXT16, SOR1, MPH3, COS5, PAU16, YKL222C, MCH2, FRE2, COS9, SRY1, JEN1,
PTK1, PEX1, ACP1, FAT3, MTR2, STE3, ZRT3, MCD4, PIR1, PIR3, YKL162C, GPM1, NNR2, MCR1, AVT3, SDH3, RCI50, RMA1, SHE2, KTI12, HAP4, YKL107W, YKL106C-A, GFA1, YKL102C,
YPF1, YKL097C, CWP2, CWP1, MBR1, SRX1, MDH1, LHS1, YKL070W, YNK1, YET1, YKL063C, MSN4, FBA1, TMA19, OAR1, MDM35, SFK1, MMO1, PHD1, AIM26, UGP1, TUL1, GPX1, RAM2,
SWD2, ATP7, ARC19, LAC1, RPL14A, OSH6, FOX2, PRY2, YKR015C, VPS51, UTH1, PLN1, FMP46, MRS4, YSR3, RPS21A, GLG1, KTR2, CCP1, GPT2, YKR075C, ECM4, TVP38, SRL3, PTR2,
PCK1, UBP11, FLO10, VBA5, GEX2, PAU18, MHT1, HSU1, JLP1, YLL056C, YCT1, YLL054C, YLL053C, AQY2, FRE6, COF1, LDB18, RNP1, SDH2, UBI4, IRC19, GPI13, TPO1, HSP104, PAU17,
POM33, COX19, EMC6, YEH1, THI73, TEN1, LOT6, YLR012C, GAT3, IZH3, YLR030W, YLR031W, SMF3, MLH2, PAU23, AFB1, NFG1, PDC1, YLR046C, FRE8, EMA19, OSW2, ERG3, RFU1, EMP46,
GAL2, ALT1, NYV1, ICT1, APC9, LCL2, AHP1, TML25, SRN2, YPS1, YPS3, YLR122C, YLR125W, ZRT2, PDC5, TIS11, RKM5, GID11, YLR152C, RNH203, ASP3-1, ASP3-2, ASP3-3, ASP3-4, SHH4,
APS1, RFX1, YLR177W, TFS1, YLR179C, SKG3, COQ9, ATG38, CRR1, FRE1, COA4, ECM22, CDC42, YLR236C, THI7, SYM1, YLR255C, GSY2, PDR8, BOP2, DCS1, RSO55, PUT7, ECI1, RPS30A,
COQ11, YHC1, ECM38, EXG1, ACO1, CDA1, ATG39, NKP2, YLR326W, TMA10, NMA1, REC102, VRP1, FKS1, YLR345W, KAP95, DIC1, ORM2, LUG1, ATG33, YLR365W, RPS22B, ARC18, STP3, FBP1,
SEC61, CCW14, ART10, COX8, BLS1, CTR3, INA1, PUN1, YLR415C, ATG17, DIF1, CAR2, ECM7, GMC2, HMG2, YLR456W, GAB1, YLR460C, PAU4, COS3, YML131W, ERO1, MSC1, RSC9, PHO84,
YML122C, GTR1, NDI1, NGL3, CUE4, AIM33, YML083C, CPR3, DAK1, HUG1, SML1, CYB2, GAL80, GSF2, CAT2, TSA1, ERV25, MRPL39, MIN4, GLO1, PLB2, YMR007W, PLB1, ADI1, HXT2,
ERG5, SOK2, SPO20, PEX9, STB4, FMS1, UBC7, RCH1, IMP2, YET2, ARA2, STV1, BUB2, FET3, SEN15, ARG7, AVO2, ISF1, YMR082C, YMR084W, YMR085W, PDL32, YMR090W, CTF13, SNO1,
SNZ1, SRT1, YMR103C, YPK2, PGM2, SPG4, HFD1, YMR114C, SHH3, ASI1, NCW1, REC114, GID8, GAT2, NDE1, LDO45, LDO16, IMP1, YIM1, MSS11, ALD3, ALD2, HOT1, DDR48, PAI3,
SIP18, ECM5, MMT1, CTL1, YMR181C, RGM1, ADD37, SPG5, ICY1, YMR196W, PFK2, YMR206W, ZRC1, ADG3, GAD1, GTO3, HOR7, MLO1, YMR253C, YMR254C, ROY1, YMR262W, RSN1, URA10, SCS7,
RCE1, PRM15, ATR2, CAT8, GPI12, GOT1, PRC1, LIP1, ADH2, SCW10, FKS3, GLC8, YMR315W, YMR317W, FET4, YMR320W, SNO4, ERR3, COS1, DDI2, SNO2, SNZ2, THI12, KRE1, ABH1,
MCK1, BXI1, TOS6, CAF40, PRM1, MET2, BOR1, GOR1, ALP1, BSC4, LYP1, PDR17, YIF1, ZWF1, LAP3, YTP1, YNL234W, ALG9, PPN2, PEX17, SSB2, YNL208W, SPS19, NNR1, SLZ1,
YNL195C, YNL194C, YNL193W, CHS1, YNL190W, RHO5, YGP1, LSM7, YNL146W, MFA2, MPF1, FYV6, TEP1, ESBP6, MLS1, YNL115C, LEU4, PHO23, YPT53, YNL092W, SNN1, EOS1, MLF3, TOM7, RPL16B,
RPL9B, AQR1, POR1, LAP2, YIP3, BOP3, NCE103, YNL034W, YNL033W, KTR5, ARK1, YNL019C, PBI2, HEF3, SPO1, IDP3, PET8, CIT1, ATO2, SWM2, YNR014W, ALG12, HUB1, SOL1, EGO4,
COQ2, HOL1, BIO5, BIO4, BIO3, FRE4, YNR061C, YNR064C, YNR065C, YNR066C, YNR068C, BSC5, PDR18, HXT17, MAN2, COS10, PAU6, BDS1, YOL163W, YOL162W, PAU20, YOL160W, YOL159C-A, CSS3, ENB1,
IMA2, HXT11, HPF1, ZPS1, FRE7, GRE2, PEX11, RIB4, BSC6, GAS4, YOL131W, VPS68, MDH2, SMF1, SKM1, MSB4, SHR5, WSC3, NDJ1, MHF1, YOL085C, PHM7, ATG34, ATG19, IRA2,
GPD2, THI20, AIM39, DDR2, RRT8, LDS2, PSK2, SIL1, GAS5, YOL029C, IRC10, YOL014W, HRD1, PHO80, ALG6, YSP3, DNL4, TIR4, TIR2, AUS1, YOR012W, ERP4, YOR019W, HSP10, CIN5,
YOR029W, HMS1, EXO1, AKR2, GLO4, IRC23, TOM6, RSB1, TMC1, VHS3, YOR062C, MSA1, NRT1, ATX2, TGL5, LPX1, OST3, ECM3, KTR1, CRC1, OST2, GCY1, PFY1, IAH1, EFT1,
BAG7, IDH2, SIA1, THI80, SMP3, ATG40, PDR5, PNS1, RPS28A, DCS2, MPC54, GAC1, DCI1, GSP2, YOR186W, TUF1, SPR1, THI72, PEX27, HIS3, AIM41, ISU2, HER1, MCP1, WTM2,
WTM1, HES1, DGA1, SRL1, TPO4, FSH3, HUA2, RDL1, RDL2, MPD1, YOR289W, YOR292C, MBF1, CPA1, MCH5, SLY41, DGK1, SPS4, YOR314W, COT1, PMT3, SNC2, PDR10, YOR338W, UBC11,
YOR343C, PYK2, PUT4, MEK1, TFB6, PDE2, NUD1, ALD4, GDH1, YOR376W, ATF1, AMF1, RDR1, FRE3, FIT2, FIT3, FRE5, YOR387C, FDH1, YOR389W, HSP33, ERR1, PAU21, PAU22, ERR2,
HSP32, YPL278C, YPL277C, ATP15, YPL264C, FUM1, THI21, YPL257W, VIK1, ATG41, GAL4, YPL247C, CIN2, VMA11, USV1, YPL229W, MMT2, GRE1, FMP40, SAR1, YPL216W, THI6, PGC1, TPK2, YIG1,
GUP2, MF(ALPHA)1, UIP4, MRN1, PPQ1, CUP9, TRE1, SPT14, OYE3, DAP1, ATG29, SET6, PRM4, PEP4, PPT2, KES1, POC4, FRK1, MKK2, GIP3, ISU1, ODC1, RNY1, YPL113C, MGR2,
EEB1, SEC62, SSU1, GLR1, YPL088W, YDC1, GPI2, HTC1, ALD6, PDR12, SUR1, LCL1, LGE1, LEE1, CAM1, ELC1, MRX11, SMA1, ECM23, CTF19, IRC15, HST2, CIP1, RET3, NCR1,
LSP1, ULA1, CIT3, PDH1, HAL1, ICL2, REC8, SUT2, MRX21, CMR3, YPR015C, TIF6, ATH1, YPR027C, YOP1, CSR2, SMK1, JID1, FCY1, YPR063C, YPR064W, ROX1, YPR078C, MRL1, DIB1,
MDM36, TMH18, PIS1, THI22, AXL1, CTR1, YPR127W, ANT1, YPR147C, YPR148C, NCE102, SUE1, MAY24, PIN3, TPO3, TDA6, CUR1, KRE6, GPH1, SEC23, DPM1, GDB1, AQY1, HPA2, YPR196W,
ARR2, ARR3, HED1, SNR82, SNR83, GDH3, BDH2, BDH1, ACS1, FLC2, AIM2, BOL1, CLN3, CYC3, CDC19, SNC1, FUN26, LDS1, FUN14, SSA1, ERP1, PAU7, UIP3, PRM9, MST28,
YAT1, FLO1, YAR064W, YAR066W, YAR068W, PHO11, PAU9, MIX23, SFT2, ECM21, ATP1, HOI1, ALG3, YBL081W, ATG8, SSA3, PRX1, MOH1, RRT1, ECM13, FUI1, PET9, YBL029C-A, YBL029W, RFT1,
FUS3, ACH1, ECM15, GPI18, UGA2, IPP1, GRX7, GAL7, GAL10, FUR4, CHS3, SCO2, OLA1, ETR1, RPL4A, EDS1, CSG2, ZTA1, FMP23, REG2, RFS1, YBR053C, YRO2, MRX18, NRG2,
TIP1, TAT1, ALG14, YBR071W, HSP26, ECM8, SLM4, ECM33, UBC4, TEC1, AAC3, YBR085C-A, KHA1, GWT1, SIP4, IML2, PRY1, JEM1, YJL068C, MPM1, COA3, YHC3, IKS1, TDH1, SDH9,
YJL043W, LOH1, IRC18, TAD2, KAR2, ECM19, YAR009C, YAL067W-A, YBR200W-A, YBR221W-A, COQ21, YCL019W, TYC1, YCL012C, YCR024C-B, YDR034C-D, YDR034C-C, YDR246W-A, LYS20, IMP21, YER053C-A, YER138C, YER159C-A, YER188C-A, YFL002W-A,
YGL007C-A, YGR027W-B, YGR038C-B, YAR010C, YGR109W-A, YGR204C-A, YGR240C-A, SNR11, IMT2, YHR175W-A, NBL1, YHR213W-A, YIR021W-A, CMI7, YIR018C-A, YJR027W, DPI8, LSO1, IMT1, LLP1, YLR157C-B, YKL096C-B, DPA10, YLR342W-A, YLR361C-A,
YLR406C-A, YLR410W-A, ERI1, YML039W, GIP2, YMR175W-A, CMC4, YMR315W-A, AMK1, YNL042W-B, KSH1, YOL103W-B, YOL155W-A, MCO10, YOR032W-A, YOR142W-A, YOR161C-C, YOR192C-A, YOR343W-B, YOR343W-A, YPL257W-B, YPR158C-D, COA2, SPO24, YPR158C-C,
YAL063C-A, YAL037C-A, YAR035C-A, SNR128, MNC1, YBR072C-A, YJL077W-B, AAP1, SNR24, SNR33, SNR4, SNR41, SNR44, SNR51, SNR68, SNR70, SNR73, SNR74, SNR9, SUF6, SUF7, SUF9, SUP17, SUP19, SUP5,
YCL020W, YDR210W-B, YDR261W-A, YDR261W-B, YFL002W-B, YGR161W-A, YGR161W-B, YGR161W-C, YGR174W-A, YHR213W-B, YHR214C-D, YHR214C-E, YJR029W, YLR410W-B, YOR192C-B, YOR192C-C, YPR158W-B, YNCO0029C, YNCB0016W, YNCG0023C, YNCJ0012W, YNCC0001C, YNCE0018W, YNCM0019W, YNCD0020W,
YNCN0015W, YNCF0014C, YNCG0028W, YNCF0004C, YNCN0009W, YNCL0009C, YNCB0015W, YNCB0006W, YNCD0019C, YNCJ0023C, YNCF0009C, YNCH0015W, YNCE0026W, YNCG0002C, YNCL0036C, YNCD0022C, RNA170, RPR1, MIN6, YBL100W-A, YBL100W-B, YBL100W-C, ADF1, YLR157W-E, PWR1,
COX26, FMP49, MEO1, MIN7, YCL048W-A, YDL022C-A, CMI8, YEL009C-A, YGL194C-A, DPM2, DPC7, YPR170W-B, YNCL0039W, YKL104W-A, YJR107C-A

RNA-seq analysis - WT vs TF Under-expression (indirect evidence; PMID 38529898). Strain HHY221. Condition: Grown at 30 °C in Yeast Extract-Peptone-Dextrose (YPD) medium with the addition of rapamycin (1µg/ mL) and mannose  (0.25M) for 4 h, in flocculating condition to Log Phase. Transcription factor gene underexpression. Genes negatively regulated (1581):
PAU8, YAL065C, YAL064W-B, TDA8, YAL064W, FLO9, NHP6B, YBR090C, PHO3, FES1, IML3, AIM3, CYC8, RAD16, TKL2, TPS1, AGP2, CKS1, YBR137W, YBR138C, ATG42, RTC2, ARA1, SLI15, ICS2,
POP7, SSE2, EHT1, SMP1, YPC1, YBR184W, PCH2, PGI1, COS111, DUR12, SDS24, PYC2, PCS60, YBR225W, OM14, VHC1, ERT1, THI2, VVS1, SAF1, YBR284W, SUL1, PCA1, PHO89, MAL33,
MAL31, MAL32, PAU24, COS2, GEX1, VBA3, HMLALPHA2, LRE1, KTA1, SPS22, POF1, MGR1, PDI1, YCL042W, GLK1, ATG22, GRX1, HBN1, KCC4, YCL021W-A, ADY2, CWH43, SRD1, PET18, HSP30,
SYP1, RBK1, PHO87, MATALPHA2, RRT12, IMG1, ARE1, TVS1, HCM1, SSK22, SOL2, AHC2, TRX3, KIN82, HMRA2, HMRA1, GIT1, YCR099C, EMA35, YCR101C, YCR102C, PAU3, ADH7, COS7, SOR2,
HXT15, THI13, YDL241W, PTP1, HO, HBT1, FMP45, CDC13, YDL218W, RRI1, PRR2, RTN2, ASF2, SEC31, SNF3, VMA1, MRX19, INH1, UGA3, UGX2, MSH5, LDB17, SCM3, RGT2, SRF1,
CDC53, STF1, YDL129W, HNT1, YDL124W, HEM25, YDL114W, TMA17, YDL109C, DUN1, PMT1, PMT5, RAM1, NUR1, NDE2, MRK1, COX9, IDP1, YDL057W, KNH1, STP4, NPC2, PRM7, BSC1, DIA3,
GPD1, GPM2, RPN4, OSH2, ERP3, SLX5, NTH1, GAL3, YDR010C, SNQ2, MIX14, PST2, ENA5, ENA2, ENA1, YDR042C, NRG1, HEM13, PST1, TGL2, AIM7, DOA4, FMP16, TPS2, SED1,
AFR1, SSS1, VTC5, DNF2, GIS1, TVP15, TMN2, ALT2, ECM18, KGD2, CPR1, SSY1, HSP42, SDH4, UPS3, SND1, CAB5, COQ4, MSS4, YDR209C, UPC2, YDR215C, ADR1, CRF1, COX20,
HEM1, FMN1, VHS1, RMD5, HSP78, YAP6, SWM1, EXG2, YDR262W, DIN7, CCC2, PMP3, MTH1, INM2, SSD1, SUR2, ATP5, GIC2, PIB1, IPK1, SWA2, YDR338C, HXT7, HXT6, HXT3,
PAL1, YPR1, PHO92, ARH1, ATP17, COI1, ATO3, URH1, DIT2, DIT1, PDR15, DFM1, HKR1, PPM1, PPZ2, THI74, APT2, SSN2, TSA2, JIP4, PEX29, PAC11, PKH1, ITR1, PLM2,
SPG3, PSP1, GRX2, EMI2, GRH1, EUG1, FPR2, HLR1, APA2, KRE28, HSP31, FIT1, STL1, IRC4, YDR541C, PAU10, YRF1-1, YEL077C, YEL073C, DSF1, HXT13, YEL068C, YEL067C, HPA3, SIT1,
PRB1, SOM1, HHY1, PCM1, SDD1, HAT2, AFG1, PAU2, FRD1, YEF1, CYC7, UTR4, UTR5, YEL023C, PXP1, VAC8, UBC8, GLC3, VAB2, PMI40, FMP52, YND1, YER010C, TIR1, HEM14,
FAA2, SBH2, MIG3, ZRG8, EDC2, ERG28, ACA1, SPO73, ISD11, PIC2, HMF1, GPP2, ICL1, RRT13, RGI1, PTP3, YER084W, SBH1, RAD51, SHC1, UBP9, AST2, SWI4, AVT6, YER121W,
YER138W-A, UBP5, FTR1, SPI1, YER158C, GCG1, BMH1, YER188W, YRF1-2, YFL066C, COS4, DDI3, SNO3, SNZ3, THI5, AQY3, DAK2, ZNF1, YFL051C, ALR2, LAM5, ACT1, RPO41, HAC1, AGX1,
BST1, PAU5, YFL019C, MDJ1, HSP12, YFL012W, HXT10, AUA1, YFR006W, CMK1, GSY1, IGD1, YFR018C, CSS2, ATG18, ROG3, ULI1, YFR035C, DUG1, MRX20, HXK1, YFR054C, PAU11, YPS5, YGL258W-A,
VEL1, ZRT1, HXK2, RMR1, ZIP2, PDE1, SAP4, SIP2, POX1, YGL193C, CDC55, COX4, STR3, ATG1, TOS3, MPT5, YGL176C, SAE2, PMR1, RAD54, SUT1, RCK1, AMS1, LYS5, RRT6,
SNT2, SOH1, SCS3, MET13, GPG1, VPS73, TOS8, MMS2, YGL081W, RIM8, PNC1, MIG1, HOP2, AGA2, MPO1, BRP1, RPN14, MSB2, MTL1, POP6, GSC2, YGR035C, ACB1, YGR039W, MTE1,
NQM1, RME1, TAM41, FMP48, MCO32, PEF1, SPR3, ERG25, GID10, YGR067C, ART5, ROM1, YGR079W, PIL1, PDC6, CTT1, DBF2, ASK10, PCP1, GTF1, CLB6, YGR111W, YGR127W, YGR130C, FHN1,
PEX4, LSB1, TPO2, CBF2, BTN2, SKN1, THI4, ECL1, YGR153W, RTS3, PEX35, ERG1, ATF2, RNR4, QCR9, BUB1, CRH1, TDH3, XKS1, YGR201C, TDA10, RTA1, AMA1, BNS1, SPG1,
YGR237C, KEL2, YAP1802, MPC3, LSC2, SOL4, MGA1, ENO1, COQ6, GND2, RAD2, SAY1, SCW4, YOR1, BGL2, ERV29, BIO2, IMA1, MAL13, MAL11, MAL12, PAU12, COS6, YRF1-3, COS8,
ARN2, PAU13, ARN1, YHL037C, VMR1, GUT1, OCA5, WSC4, YHL026C, RIM4, AIM17, OPI1, YHL017W, DUR3, YHL012W, YHL008C, QCR10, LEU5, NEM1, ERG11, YSC84, YSC83, ECM12, YHR022C, RRM3,
YHR033W, SRB2, NCP1, DOG2, DOG1, FSH1, SMF2, YHR054C, CPR2, PCL5, PPE1, SAE3, LAM4, NAM8, RTC3, HXT4, HXT5, PAL2, SFB3, KIC1, GRE3, TRR2, ERP5, YHR112C, YHR130C,
YHR131C, YHR138C, SPS100, YHR140W, CHS7, MTC6, SPO12, REC104, PEX18, CTR2, FMO1, ROF1, OYE2, YHR180W, GPI16, NVJ1, SCH9, CRG1, YHR210C, FLO5, YHR213W, YHR214W, PHO12, YHR218W, YHR219W,
YIL177C, PAU14, VTH1, IMA3, CSS1, SOA1, SUC2, POT1, BNR1, GUT2, RRD1, ESL1, NDC80, AXL2, OM45, CSM2, KGD1, SIM1, POG1, QDR1, RPI1, PRM5, HIS5, POR2, SDP1,
SEC24, YIL108W, PFK26, SLM1, XBP1, SGA1, AIM19, SPO22, HOP1, YIL067C, RNR3, FIS1, YIL060W, YIL059C, RGI2, VHR1, YIL055C, YIL054W, MET30, BCY1, EMA17, HIS6, VID28, YIL014C-A, PDR11,
YIL012W, TIR3, YIA6, EGH1, GAT4, VLD1, RPR2, YIR016W, MET28, FLO11, DAL4, LYS1, NRE1, HYR1, GTT1, YPS6, PAU15, YJL225C, PAU1, VTH2, IMA4, HXT9, YJL218W, REE1, IMA5,
HXT8, YJL213W, ELO1, SWE1, RBH1, TOH1, ASG7, QCR8, TPK1, YJL163C, FMP33, PIR5, HSP150, CIS3, INO1, SNA3, ROQ1, IRC9, YAK1, GLG2, YJL132W, AIM23, PBS2, NCA3, PRM10,
IME2, SET4, GSM1, MEF2, YJL028W, YJL027C, RNR2, RRN7, TPH3, CYR1, COX16, MHO1, TDH2, SPC1, REC107, RBH2, RAV1, HUL4, MLO127, SSC1, ANB1, APS2, PTK2, MNN14, BNA2,
TMH11, IME1, SFC1, YJR096W, ECM27, LIH1, ABM1, RSM7, YJR115W, TDA4, STE24, ATP2, RSF2, YJR128W, MNS1, YJR149W, DAN1, DAN4, YJR154W, AAD10, THI11, HXT16, SOR1, MPH3, COS5,
PAU16, YKL222C, FRE2, JEN1, MNN4, PTK1, HYM1, FAT3, STE3, MCD4, PIR1, PIR3, KDX1, NNR2, MCR1, SDH1, RCI50, RMA1, SSH4, DGR2, KTI12, HAP4, YKL107W, SEG2, GFA1,
HSL1, YPF1, YKL097C, CWP2, CWP1, MBR1, YKL091C, SRX1, MDH1, LHS1, MSN4, SFK1, PHD1, RGT1, AIM26, UGP1, TUL1, GPX1, SPT23, ATP7, LAC1, OSH6, YKR005C, FOX2, PRY2,
YKR015C, HEL1, YKR041W, UTH1, FMP46, TRK2, YSR3, GLG1, KTR2, CCP1, GPT2, ECM4, SRL3, ESL2, PCK1, UBP11, SIR1, FLO10, VBA5, GEX2, YLL067C, YLL066C, PAU18, HSU1, JLP1,
YLL056C, YCT1, YLL053C, AQY2, FRE6, LDB18, RNP1, SDH2, UBI4, IRC19, GPI13, RRT7, FRA1, TPO1, HSP104, PAU17, POM33, KNS1, COX19, YEH1, LMO1, YLR012C, GAT3, IZH3, ADE16,
YLR030W, YLR031W, SMF3, PAU23, COX12, NFG1, YLR046C, FRE8, NRS1, ERG3, PER33, XYL2, BOS1, EMP46, GAL2, RAX2, CSF1, ALT1, SUL2, GIS3, ICT1, LCL2, YLR108C, AHP1, CCW12,
YLR111W, YPS1, YPS3, YLR122C, YLR125W, ACE2, PDC5, TIS11, GID11, PCD1, RNH203, ASP3-1, ASP3-2, ASP3-3, ASP3-4, SHH4, TAG1, IDP2, RFX1, YLR177W, TFS1, YLR179C, SKG3, UPS1, COQ9,
ENT2, CRR1, FRE1, ECM22, EST1, TOP3, THI7, VPS34, SYM1, YLR255C, GSY2, LCB5, PDR8, BOP2, DCS1, PIG1, YLR278C, RSO55, PUT7, ECI1, ATP14, YLR297W, ECM38, ACO1, ATG39,
TMA10, NMA1, REC102, JIP3, VRP1, FKS1, YLR345W, DIC1, LUG1, ATG33, RPS22B, FBP1, ART10, BLS1, INA1, YLR415C, VPS36, ATG23, CAR2, SIR3, ECM7, HMG2, FMP27, NBP1, PAU4,
YLR464W, YRF1-4, YRF1-5, YML133C, COS3, YML131W, ERO1, MSC1, RSC9, YML122C, NDI1, YML119W, NAB6, CUE4, TSL1, RPM2, AIM33, YML083C, YML082W, WAR1, DAK1, TEM1, HUG1, SML1, CMP2,
CYB2, GAL80, GSF2, CAT2, YMD8, SRC1, USA1, YOX1, MIN4, GLO1, PLB2, YMR007W, PLB1, ADI1, HXT2, ERG5, SOK2, SPO20, PEX9, FMS1, UBC7, RSF1, EIS1, MIH1, YET2,
STB2, STV1, BUB2, FET3, AVO2, ISF1, YMR082C, YMR084W, YMR085W, PDL32, YMR090W, SRT1, YMR103C, YPK2, PGM2, YKU80, SPG4, HFD1, YMR114C, SHH3, ADE17, NCW1, EPO1, REC114, GID8,
GAT2, NDE1, LDO45, LDO16, YIM1, RIM13, INP2, MSS11, PAH1, ALD3, ALD2, DDR48, SIP18, MMT1, CTL1, YMR181C, RGM1, ADD37, YMR187C, SPG5, YMR196W, YMR206W, MGL2, ADG3, RKR1,
GAD1, GTO3, HOR7, PET111, ROY1, TPS3, YMR262W, YMR265C, RSN1, SCS7, BUL1, PRM15, ATR2, CAT8, GPI12, TDA1, PRC1, UBP15, SCW10, FKS3, YMR315W, DIA1, YMR316C-A, YMR317W, FET4,
YMR320W, SNO4, ERR3, PAU19, YRF1-6, COS1, DDI2, SNO2, SNZ2, THI12, AAD14, TOS6, RIM21, MSB3, PRM1, CAF120, MET2, GOR1, TOF1, ALP1, BSC4, PDR17, ZWF1, LAP3, YTP1,
YNL234W, PPN2, PEX17, YNL208W, SPS19, NNR1, SLZ1, YNL195C, YNL194C, YNL193W, CHS1, RHO5, MDG1, APC1, YNL146W, MFA2, ESBP6, MLS1, YNL115C, PHO23, YPT53, YNL092W, TCB2, APJ1, TOM7,
MTQ1, YNL058C, OCA2, COX5A, LAP2, BOP3, IDH1, YNL033W, KTR5, SSN8, ARK1, YNL019C, PBI2, HEF3, SPO1, SIS1, CIT1, ATO2, YNR014W, SOL1, EGO4, COQ2, FPK1, HOL1, BIO5,
BIO4, BIO3, FRE4, YNR061C, YNR065C, YNR066C, YNR068C, BSC5, HXT17, MAN2, PAU6, BDS1, YOL163W, YOL162W, PAU20, YOL160W, YOL159C-A, CSS3, ENB1, IMA2, HXT11, HPF1, ZPS1, FRE7, GRE2,
PEX11, GAS4, SMF1, SKM1, MSB4, SHR5, WSC3, NDJ1, PKH2, HMI1, DUF1, MHF1, YOL085C, PHM7, ATG34, ATG19, IRA2, ATP19, YOL075C, MAM3, GPD2, THI20, DDR2, RRT8, LDS2,
PSK2, YOL036W, OPI10, SIL1, GAS5, IFM1, CMK2, IRC10, YOL014W, HRD1, PLB3, YSP3, DNL4, TIR4, TIR2, AUS1, ERP4, ROD1, YOR019W, DDL1, AHC1, CIN5, HMS1, AKR2, SHE4,
GLO4, IRC23, RSB1, TMC1, VHS3, YOR062C, YNG1, MSA1, GYP1, LPX1, TCB1, KTR1, CRC1, OST2, IAH1, RGA1, BAG7, IDH2, SIA1, SFL1, ATG40, PDR5, ISN1, PNS1, DCS2,

Systematic name: YBR112C
Product: transcription regulator CYC8
